Curated chemical-gene interactions, Comparative Toxicogenomics Database (part 15 of 18)
Organism: Homo sapiens

- the compound results in increased negative regulation of estradiol secretion, in Granulosa Cells, Cells, Cultured (PMID 32505695)
- the compound analog results in increased negative regulation of G2/M transition of mitotic cell cycle, in Ovary, Cell Line, Tumor (PMID 29066354)
- the compound analog results in increased negative regulation of G2/M transition of mitotic cell cycle, in A549 Cells (PMID 29066354)
- the compound analog results in increased negative regulation of G2/M transition of mitotic cell cycle, in Hep G2 Cells (PMID 29066354)
- the compound results in increased negative regulation of G2/M transition of mitotic cell cycle, in Ovary, Cell Line, Tumor (PMID 29066354)
- the compound results in increased negative regulation of G2/M transition of mitotic cell cycle, in A549 Cells (PMID 29066354)
- the compound results in increased negative regulation of G2/M transition of mitotic cell cycle, in Hep G2 Cells (PMID 29066354)
- Acetylcysteine inhibits the reaction [the compound results in increased negative regulation of mitochondrial membrane potential], in Human Umbilical Vein Endothelial Cells (PMID 31066085)
- Carvedilol inhibits the reaction [the compound results in increased negative regulation of mitochondrial membrane potential], in Human Umbilical Vein Endothelial Cells (PMID 31066085)
- the compound results in increased negative regulation of mitochondrial membrane potential, in HL-60 Cells (PMID 25452174)
- the compound results in increased negative regulation of mitochondrial membrane potential, in Human Umbilical Vein Endothelial Cells, Cells, Cultured (PMID 31226464)
- the compound results in increased negative regulation of mitochondrial membrane potential, in Myocytes, Cardiac, Hybrid Cells (PMID 34648132)
- the compound results in increased negative regulation of mitochondrial membrane potential, in Human Umbilical Vein Endothelial Cells (PMID 31066085)
- KCNQ1OT1 protein promotes the reaction [the compound results in increased negative regulation of mitochondrial membrane potential], in Myocytes, Cardiac, Hybrid Cells (PMID 34648132)
- METTL14 protein promotes the reaction [the compound results in increased negative regulation of mitochondrial membrane potential], in Myocytes, Cardiac, Hybrid Cells (PMID 34648132)
- MIR7-1 mRNA inhibits the reaction [the compound results in increased negative regulation of mitochondrial membrane potential], in Myocytes, Cardiac, Hybrid Cells (PMID 34648132)
- PQQ Cofactor inhibits the reaction [the compound results in increased negative regulation of mitochondrial membrane potential], in Human Umbilical Vein Endothelial Cells, Cells, Cultured (PMID 31226464)
- TFRC protein inhibits the reaction [MIR7-1 mRNA inhibits the reaction [the compound results in increased negative regulation of mitochondrial membrane potential]], in Myocytes, Cardiac, Hybrid Cells (PMID 34648132)
- the compound results in increased negative regulation of mitotic cell cycle, in Bone and Bones, Cell Line, Tumor (PMID 25124555, 26317544)
- the compound results in increased negative regulation of mitotic cell cycle, in Lung, Cell Line, Tumor (PMID 25124555)
- the compound results in increased negative regulation of mitotic cell cycle, in MCF-7 Cells (PMID 27163855, 31207345)
- the compound results in increased negative regulation of mitotic cell cycle, in Stomach, Cell Line, Tumor (PMID 31207347, 31843629)
- the compound results in increased negative regulation of mitotic cell cycle, in A549 Cells (PMID 26025680)
- KDM8 protein inhibits the reaction [the compound results in increased negative regulation of mitotic cell cycle], in A549 Cells (PMID 26025680)
- SETD7 mutant form promotes the reaction [the compound results in increased negative regulation of mitotic cell cycle], in Bone and Bones, Cell Line, Tumor (PMID 26317544)
- SETD7 protein inhibits the reaction [the compound results in increased negative regulation of mitotic cell cycle], in Lung, Cell Line, Tumor (PMID 25124555)
- SETD7 protein inhibits the reaction [the compound results in increased negative regulation of mitotic cell cycle], in Bone and Bones, Cell Line, Tumor (PMID 25124555)
- [[TF protein binds to Polylactic Acid-Polyglycolic Acid Copolymer] co-treated with [Poloxamer co-treated with the compound]] results in increased negative regulation of mitotic cell cycle, in Cell Line, Tumor (PMID 33984456)
- 3-methyladenine inhibits the reaction [the compound results in increased negative regulation of protein localization to lysosome], in Human Umbilical Vein Endothelial Cells, Cells, Cultured (PMID 31226464)
- 3-methyladenine inhibits the reaction [[the compound results in increased negative regulation of protein localization to lysosome] which affects the localization of CTSD protein], in Human Umbilical Vein Endothelial Cells, Cells, Cultured (PMID 31226464)
- the compound results in increased negative regulation of protein localization to lysosome, in Human Umbilical Vein Endothelial Cells, Cells, Cultured (PMID 31226464)
- [the compound results in increased negative regulation of protein localization to lysosome] which affects the localization of CTSD protein, in Human Umbilical Vein Endothelial Cells, Cells, Cultured (PMID 31226464)
- PQQ Cofactor inhibits the reaction [the compound results in increased negative regulation of protein localization to lysosome], in Human Umbilical Vein Endothelial Cells, Cells, Cultured (PMID 31226464)
- PQQ Cofactor inhibits the reaction [[the compound results in increased negative regulation of protein localization to lysosome] which affects the localization of CTSD protein], in Human Umbilical Vein Endothelial Cells, Cells, Cultured (PMID 31226464)
- Acetylcysteine inhibits the reaction [the compound results in increased negative regulation of superoxide dismutase activity], in Human Umbilical Vein Endothelial Cells (PMID 31066085)
- Carvedilol inhibits the reaction [the compound results in increased negative regulation of superoxide dismutase activity], in Human Umbilical Vein Endothelial Cells (PMID 31066085)
- the compound results in increased negative regulation of superoxide dismutase activity, in Human Umbilical Vein Endothelial Cells (PMID 31066085)
- Aclarubicin inhibits the reaction [the compound results in increased nucleic acid phosphodiester bond hydrolysis], in HT29 Cells (PMID 11062742)
- Aclarubicin inhibits the reaction [the compound results in increased nucleic acid phosphodiester bond hydrolysis], in HL-60 Cells (PMID 11062742)
- the compound results in increased nucleic acid phosphodiester bond hydrolysis, in T-Lymphocytes (PMID 2836060)
- the compound results in increased nucleic acid phosphodiester bond hydrolysis, in Breast, Cell Line, Tumor (PMID 2825970)
- the compound results in increased nucleic acid phosphodiester bond hydrolysis, in HT29 Cells (PMID 11062742)
- the compound results in increased nucleic acid phosphodiester bond hydrolysis, in HL-60 Cells (PMID 11062742)
- Estrogens promotes the reaction [the compound results in increased nucleic acid phosphodiester bond hydrolysis], in Breast, Cell Line, Tumor (PMID 2825970)
- 3-methyladenine inhibits the reaction [the compound results in increased positive regulation of apoptotic DNA fragmentation], in Human Umbilical Vein Endothelial Cells, Cells, Cultured (PMID 31226464)
- the compound results in increased positive regulation of apoptotic DNA fragmentation, in HL-60 Cells (PMID 25452174)
- the compound results in increased positive regulation of apoptotic DNA fragmentation, in Stomach, Cell Line, Tumor (PMID 16609701)
- the compound results in increased positive regulation of apoptotic DNA fragmentation, in Breast, Cell Line, Tumor (PMID 21567185)
- the compound results in increased positive regulation of apoptotic DNA fragmentation, in Human Umbilical Vein Endothelial Cells, Cells, Cultured (PMID 31226464)
- IC486241 promotes the reaction [the compound results in increased positive regulation of apoptotic DNA fragmentation], in Breast, Cell Line, Tumor (PMID 21567185)
- pepstatin inhibits the reaction [the compound results in increased positive regulation of apoptotic DNA fragmentation], in Human Umbilical Vein Endothelial Cells, Cells, Cultured (PMID 31226464)
- POLR1H protein inhibits the reaction [the compound results in increased positive regulation of apoptotic DNA fragmentation], in Stomach, Cell Line, Tumor (PMID 16609701)
- PQQ Cofactor inhibits the reaction [the compound results in increased positive regulation of apoptotic DNA fragmentation], in Human Umbilical Vein Endothelial Cells, Cells, Cultured (PMID 31226464)
- [3-amino-6-(4-(methylsulfonyl)phenyl)-N-phenylpyrazine-2-carboxamide co-treated with the compound] results in increased positive regulation of apoptotic process, in Precursor Cells, T-Lymphoid, Cell Line, Tumor (PMID 34519926)
- [3-amino-6-(4-(methylsulfonyl)phenyl)-N-phenylpyrazine-2-carboxamide co-treated with the compound] results in increased positive regulation of apoptotic process, in Precursor Cells, B-Lymphoid, Cell Line, Tumor (PMID 34519926)
- AC 93253 promotes the reaction [the compound results in increased positive regulation of apoptotic process], in Melanocytes, Cell Line, Tumor (PMID 25912555)
- Acetylcysteine inhibits the reaction [the compound results in increased positive regulation of apoptotic process], in Human Umbilical Vein Endothelial Cells (PMID 31066085)
- [Arsenic Trioxide co-treated with the compound co-treated with Magnetite Nanoparticles analog] results in increased positive regulation of apoptotic process, in B-Lymphocytes, Cell Line, Tumor (PMID 24738333)
- AURKB protein promotes the reaction [PVT1 mRNA promotes the reaction [[the compound results in decreased response to doxorubicin] inhibits the reaction [the compound results in increased positive regulation of apoptotic process]]], in Urinary Bladder, Cell Line, Tumor (PMID 35213076)
- benzyloxycarbonyl-isoleucyl-glutamyl-threonyl-aspartic acid fluoromethyl ketone inhibits the reaction [the compound results in increased positive regulation of apoptotic process], in T-Lymphocytes, Cell Line, Tumor (PMID 22010212)
- benzyloxycarbonyl-isoleucyl-glutamyl-threonyl-aspartic acid fluoromethyl ketone inhibits the reaction [the compound results in increased positive regulation of apoptotic process], in B-Lymphocytes, Cell Line, Tumor (PMID 22010212)
- bisphenol A inhibits the reaction [the compound results in increased positive regulation of apoptotic process], in HT29 Cells (PMID 26320837)
- calyculin A inhibits the reaction [Ceramides promotes the reaction [the compound results in increased positive regulation of apoptotic process]], in Ovary, Cell Line, Tumor (PMID 25195822)
- Carvedilol inhibits the reaction [the compound results in increased positive regulation of apoptotic process], in Human Umbilical Vein Endothelial Cells (PMID 31066085)
- CASP8 protein promotes the reaction [the compound results in increased positive regulation of apoptotic process], in T-Lymphocytes, Cell Line, Tumor (PMID 22010212)
- CASP8 protein promotes the reaction [the compound results in increased positive regulation of apoptotic process], in B-Lymphocytes, Cell Line, Tumor (PMID 22010212)
- Ceramides promotes the reaction [the compound results in increased positive regulation of apoptotic process], in Ovary, Cell Line, Tumor (PMID 25195822)
- chimaphilin promotes the reaction [the compound results in increased positive regulation of apoptotic process], in Bone and Bones, Cell Line, Tumor (PMID 25980584)
- the compound analog results in increased positive regulation of apoptotic process, in Ovary, Cell Line, Tumor (PMID 29066354)
- the compound analog results in increased positive regulation of apoptotic process, in A549 Cells (PMID 29066354)
- the compound analog results in increased positive regulation of apoptotic process, in Hep G2 Cells (PMID 29066354)
- [the compound co-treated with [CD40LG protein co-treated with IL4 protein]] results in increased positive regulation of apoptotic process, in Lymphoid Progenitor Cells, Tumor Cells, Cultured (PMID 27634759)
- [the compound co-treated with cordycepin] results in increased positive regulation of apoptotic process, in Brain, Cell Line, Tumor (PMID 35186504)
- [the compound co-treated with piperlongumine] results in increased positive regulation of apoptotic process, in Prostate, Cell Line, Tumor (PMID 30611789)
- [the compound co-treated with Resveratrol] results in increased positive regulation of apoptotic process, in Mammary Glands, Human, Cell Line, Tumor (PMID 26969377)
- [the compound results in decreased response to arsenic-containing substance] inhibits the reaction [Arsenic Trioxide results in increased positive regulation of apoptotic process], in HL-60 Cells (PMID 27736728)
- [the compound results in decreased response to doxorubicin] inhibits the reaction [the compound results in increased positive regulation of apoptotic process], in Urinary Bladder, Cell Line, Tumor (PMID 35213076)
- the compound results in increased positive regulation of apoptotic process, in Cell Line, Tumor (PMID 22684020)
- the compound results in increased positive regulation of apoptotic process, in Myocytes, Cardiac (PMID 37406984)
- the compound results in increased positive regulation of apoptotic process, in HL-60 Cells (PMID 25452174)
- the compound results in increased positive regulation of apoptotic process, in Lung, Epithelial Cells, Cell Line, Tumor (PMID 25446852)
- the compound results in increased positive regulation of apoptotic process, in Bone and Bones, Cell Line, Tumor (PMID 25980584)
- the compound results in increased positive regulation of apoptotic process, in Melanocytes, Cell Line, Tumor (PMID 25912555)
- the compound results in increased positive regulation of apoptotic process, in T-Lymphocytes, Cell Line, Tumor (PMID 22010212)
- the compound results in increased positive regulation of apoptotic process, in B-Lymphocytes, Cell Line, Tumor (PMID 22010212)
- the compound results in increased positive regulation of apoptotic process, in HT29 Cells (PMID 26320837)
- the compound results in increased positive regulation of apoptotic process, in Ovary, Cell Line, Tumor (PMID 25195822, 29066354)
- the compound results in increased positive regulation of apoptotic process, in Lung, Cell Line, Tumor (PMID 28191284)
- the compound results in increased positive regulation of apoptotic process, in Bone and Bones, Osteoblasts, Cell Line, Tumor (PMID 29105997)
- the compound results in increased positive regulation of apoptotic process, in A549 Cells (PMID 29066354)
- the compound results in increased positive regulation of apoptotic process, in Hep G2 Cells (PMID 29066354)
- the compound results in increased positive regulation of apoptotic process, in Induced Pluripotent Stem Cells, Myocytes, Cardiac (PMID 32877659)
- the compound results in increased positive regulation of apoptotic process, in Urinary Bladder, Cell Line, Tumor (PMID 35213076)
- the compound results in increased positive regulation of apoptotic process, in Human Umbilical Vein Endothelial Cells, Cell Line (PMID 35524977)
- the compound results in increased positive regulation of apoptotic process, in Human Umbilical Vein Endothelial Cells (PMID 31066085)
- the compound results in increased positive regulation of apoptotic process, in MCF-7 Cells (PMID 39267350)
- the compound results in increased positive regulation of apoptotic process, in MDA-MB-231 Cells (PMID 39267350)
- MAP3K20 protein promotes the reaction [the compound results in increased positive regulation of apoptotic process], in Bone and Bones, Osteoblasts, Cell Line, Tumor (PMID 29105997)
- Methotrexate promotes the reaction [the compound results in increased positive regulation of apoptotic process], in T-Lymphocytes, Cell Line, Tumor (PMID 22010212)
- MIR873 inhibits the reaction [the compound results in increased positive regulation of apoptotic process], in Human Umbilical Vein Endothelial Cells, Cell Line (PMID 35524977)
- NORAD inhibits the reaction [the compound results in increased positive regulation of apoptotic process], in Myocytes, Cardiac (PMID 37406984)
- [prexasertib co-treated with the compound] results in increased positive regulation of apoptotic process, in Precursor Cells, T-Lymphoid, Cell Line, Tumor (PMID 34519926)
- [prexasertib co-treated with the compound] results in increased positive regulation of apoptotic process, in Precursor Cells, B-Lymphoid, Cell Line, Tumor (PMID 34519926)
- PRKAR2B protein inhibits the reaction [TDRG1 protein affects the reaction [the compound results in increased positive regulation of apoptotic process]], in Human Umbilical Vein Endothelial Cells, Cell Line (PMID 35524977)
- PRKAR2B protein promotes the reaction [the compound results in increased positive regulation of apoptotic process], in Human Umbilical Vein Endothelial Cells, Cell Line (PMID 35524977)
- Protein Kinase Inhibitors inhibits the reaction [the compound results in increased positive regulation of apoptotic process], in Bone and Bones, Osteoblasts, Cell Line, Tumor (PMID 29105997)
- PUM2 protein promotes the reaction [the compound results in increased positive regulation of apoptotic process], in Myocytes, Cardiac (PMID 37406984)
- PVT1 protein inhibits the reaction [the compound results in increased positive regulation of apoptotic process], in Urinary Bladder, Cell Line, Tumor (PMID 35213076)
- PVT1 protein promotes the reaction [[the compound results in decreased response to doxorubicin] inhibits the reaction [the compound results in increased positive regulation of apoptotic process]], in Urinary Bladder, Cell Line, Tumor (PMID 35213076)
- RCHY1 protein inhibits the reaction [the compound results in increased positive regulation of apoptotic process], in Lung, Cell Line, Tumor (PMID 28191284)
- SRSF1 protein promotes the reaction [Ceramides promotes the reaction [the compound results in increased positive regulation of apoptotic process]], in Ovary, Cell Line, Tumor (PMID 25195822)
- SRSF1 protein promotes the reaction [the compound results in increased positive regulation of apoptotic process], in Ovary, Cell Line, Tumor (PMID 25195822)
- tanshinone inhibits the reaction [the compound results in increased positive regulation of apoptotic process], in Heart Ventricles, Cell Line (PMID 39267350)
- tanshinone promotes the reaction [the compound results in increased positive regulation of apoptotic process], in MCF-7 Cells (PMID 39267350)
- tanshinone promotes the reaction [the compound results in increased positive regulation of apoptotic process], in MDA-MB-231 Cells (PMID 39267350)
- TDRG1 protein affects the reaction [the compound results in increased positive regulation of apoptotic process], in Human Umbilical Vein Endothelial Cells, Cell Line (PMID 35524977)
- TDRG1 protein promotes the reaction [the compound results in increased positive regulation of apoptotic process], in Human Umbilical Vein Endothelial Cells, Cell Line (PMID 35524977)
- [[TF protein binds to Polylactic Acid-Polyglycolic Acid Copolymer] co-treated with [Poloxamer co-treated with the compound]] results in increased positive regulation of apoptotic process, in Cell Line, Tumor (PMID 33984456)
- TP53 protein promotes the reaction [Methotrexate promotes the reaction [the compound results in increased positive regulation of apoptotic process]], in T-Lymphocytes, Cell Line, Tumor (PMID 22010212)
- [UGCG protein results in decreased abundance of Ceramides] inhibits the reaction [the compound results in increased positive regulation of apoptotic process], in Ovary, Cell Line, Tumor (PMID 25195822)
- [the compound co-treated with Resveratrol] results in decreased positive regulation of autophagosome assembly, in Mammary Glands, Human, Cell Line, Tumor (PMID 26969377)
- the compound results in increased positive regulation of autophagosome assembly, in Human Umbilical Vein Endothelial Cells, Cells, Cultured (PMID 31226464)
- PQQ Cofactor inhibits the reaction [the compound results in increased positive regulation of autophagosome assembly], in Human Umbilical Vein Endothelial Cells, Cells, Cultured (PMID 31226464)
- 1,2-Dihydroxybenzene-3,5-Disulfonic Acid Disodium Salt inhibits the reaction [[the compound co-treated with Rosiglitazone] results in increased positive regulation of cell death], in Breast, Cell Line, Tumor (PMID 23964924)
- 1,2-Dihydroxybenzene-3,5-Disulfonic Acid Disodium Salt inhibits the reaction [the compound results in increased positive regulation of cell death], in Lung, Epithelial Cells, Cell Line, Tumor (PMID 26607004)
- 1,2-Dihydroxybenzene-3,5-Disulfonic Acid Disodium Salt inhibits the reaction [the compound results in increased positive regulation of cell death], in Hep G2 Cells (PMID 26607004)
- 3,5-dihydroxy-4'-methoxystilbene promotes the reaction [the compound affects positive regulation of cell death], in MCF-7 Cells (PMID 24064738)
- 3-keto-N-aminoethylaminoethylcaproyldihydrocinnamoyl cyclopamine promotes the reaction [the compound results in increased positive regulation of cell death], in Precursor Cells, B-Lymphoid, Cell Line, Tumor (PMID 21625222)
- 4-(2,3-dihydro-1,4-benzodioxin-6-yl)-2,4-dihydro-5-((5-nitro-2-thiazolyl)thio)-3H-1,2,4-triazol-3-one promotes the reaction [the compound results in increased positive regulation of cell death], in Mammary Glands, Human, Cell Line, Tumor (PMID 25330770)
- 5,10,15,20-tetrakis(4-sulfonatophenyl)porphyrinato iron(III) chloride inhibits the reaction [[the compound co-treated with Rosiglitazone] results in increased positive regulation of cell death], in Breast, Cell Line, Tumor (PMID 23964924)
- ABCB1 inhibits the reaction [the compound results in increased positive regulation of cell death], in MCF-7 Cells (PMID 18829547)
- ABCB1 protein inhibits the reaction [the compound results in decreased positive regulation of cell death], in Mammary Glands, Human, Cell Line, Tumor (PMID 27664577)
- Acetylcysteine inhibits the reaction [[the compound co-treated with Rosiglitazone] results in increased positive regulation of cell death], in Breast, Cell Line, Tumor (PMID 23964924)
- Antineoplastic Agents, Immunological inhibits the reaction [NRG1 protein inhibits the reaction [the compound results in increased positive regulation of cell death]], in Myocytes, Cardiac, Cells, Cultured (PMID 29305325)
- [Arsenic Trioxide co-treated with the compound] results in increased positive regulation of cell death, in B-Lymphocytes, Cell Line, Tumor (PMID 24738333)
- Celecoxib promotes the reaction [the compound results in increased positive regulation of cell death], in HL-60 Cells (PMID 25687049)
- [Cisplatin co-treated with Paclitaxel] inhibits the reaction [the compound results in increased positive regulation of cell death], in Ovary, Cell Line, Tumor (PMID 20705681)
- dactolisib promotes the reaction [the compound results in increased positive regulation of cell death], in Mammary Glands, Human, Cell Line, Tumor (PMID 25330770)
- the compound affects positive regulation of cell death, in MCF-7 Cells (PMID 24064738)
- the compound affects the reaction [embelin results in increased positive regulation of cell death], in Melanocytes, Cell Line, Tumor (PMID 32169436)
- the compound analog results in increased positive regulation of cell death, in Skin, Cell Line, Tumor (PMID 26134001)
- the compound analog results in increased positive regulation of cell death, in Colon, Cell Line, Tumor (PMID 26134001)
- the compound analog results in increased positive regulation of cell death, in Neuroglia, Cell Line, Tumor (PMID 26134001)
- the compound analog results in increased positive regulation of cell death, in HL-60 Cells (PMID 26134001)
- the compound analog results in increased positive regulation of cell death, in Leukocytes, Mononuclear, Cells, Cultured (PMID 26134001)
- [the compound co-treated with Rosiglitazone] results in increased positive regulation of cell death, in Breast, Cell Line, Tumor (PMID 23964924)
- the compound inhibits the reaction [rapanone results in increased positive regulation of cell death], in Melanocytes, Cell Line, Tumor (PMID 32169436)
- the compound promotes the reaction [embelin results in increased positive regulation of cell death], in HaCaT Cells (PMID 32169436)
- the compound promotes the reaction [Resveratrol results in increased positive regulation of cell death], in Mammary Glands, Human, Cell Line, Tumor (PMID 26969377)
- the compound results in increased positive regulation of cell death, in Breast, Cell Line, Tumor (PMID 25452174)
- the compound results in increased positive regulation of cell death, in Prostate, Cell Line, Tumor (PMID 25411067, 25452174)
- the compound results in increased positive regulation of cell death, in Leukocytes, Mononuclear, Cells, Cultured (PMID 25452174)
- the compound results in increased positive regulation of cell death, in Lymphocytes, Cells, Cultured (PMID 25437709)
- the compound results in increased positive regulation of cell death, in Mammary Glands, Human, Cell Line, Tumor (PMID 25330770, 25997894, 26969377)
- the compound results in increased positive regulation of cell death, in Ovary, Cell Line, Tumor (PMID 20705681)
- the compound results in increased positive regulation of cell death, in MCF-7 Cells (PMID 18829547, 19232821, 24736981)
- the compound results in increased positive regulation of cell death, in Bone and Bones, Cell Line, Tumor (PMID 23911960)
- the compound results in increased positive regulation of cell death, in Precursor Cells, B-Lymphoid, Cell Line, Tumor (PMID 21625222)
- the compound results in increased positive regulation of cell death, in Stomach, Epithelial Cells, Cell Line, Tumor (PMID 23792648)
- the compound results in increased positive regulation of cell death, in K562 Cells (PMID 21867607, 23725749)
- the compound results in increased positive regulation of cell death, in Epidermis, Cell Line, Tumor (PMID 19232821)
- the compound results in increased positive regulation of cell death, in Colon, Cell Line, Tumor (PMID 19232821)
- the compound results in increased positive regulation of cell death, in Precursor Cells, T-Lymphoid, Cell Line, Tumor (PMID 20668838)
- the compound results in increased positive regulation of cell death, in Bone and Bones, Osteocytes, Cell Line, Tumor (PMID 25078587)
- the compound results in increased positive regulation of cell death, in Monocytes, Cell Line, Tumor (PMID 26708503)
- the compound results in increased positive regulation of cell death, in Lung, Epithelial Cells, Cell Line, Tumor (PMID 26607004)
- the compound results in increased positive regulation of cell death, in Hep G2 Cells (PMID 25411067, 26607004)
- the compound results in increased positive regulation of cell death, in HEK293 Cells (PMID 25257666, 28125064)
- the compound results in increased positive regulation of cell death, in HL-60 Cells (PMID 25687049)
- the compound results in increased positive regulation of cell death, in Myocytes, Cardiac, Cells, Cultured (PMID 29305325)
- the compound results in increased positive regulation of cell death, in HeLa Cells (PMID 22293659, 25411067)
- the compound results in increased positive regulation of cell death, in Melanocytes, Cell Line, Tumor (PMID 32169436)
- the compound results in increased positive regulation of cell death, in HaCaT Cells (PMID 32169436)
- embelin affects the reaction [the compound results in increased positive regulation of cell death], in Melanocytes, Cell Line, Tumor (PMID 32169436)
- embelin promotes the reaction [the compound results in increased positive regulation of cell death], in HaCaT Cells (PMID 32169436)
- HBEGF protein inhibits the reaction [the compound results in increased positive regulation of cell death], in Myocytes, Cardiac, Cells, Cultured (PMID 29305325)
- KEAP1 mRNA promotes the reaction [the compound results in increased positive regulation of cell death], in Monocytes, Cell Line, Tumor (PMID 26708503)
- Methotrexate inhibits the reaction [the compound results in increased positive regulation of cell death], in MCF-7 Cells (PMID 24736981)
- [methoxy poly(ethylene glycol-co-epsilon-caprolactone) co-treated with tocophersolan co-treated with Resveratrol] promotes the reaction [the compound results in increased positive regulation of cell death], in MCF-7 Cells (PMID 25392124)
- NFE2L2 mRNA inhibits the reaction [the compound results in increased positive regulation of cell death], in Monocytes, Cell Line, Tumor (PMID 26708503)
- N-(oxo-5,6-dihydrophenanthridin-2-yl)-N,N-dimethylacetamide hydrochloride promotes the reaction [the compound results in increased positive regulation of cell death], in HeLa Cells (PMID 22293659)
- NRG1 protein inhibits the reaction [the compound results in increased positive regulation of cell death], in Myocytes, Cardiac, Cells, Cultured (PMID 29305325)
- Oxygen deficiency inhibits the reaction [the compound results in increased positive regulation of cell death], in K562 Cells (PMID 23725749)
- [Paclitaxel results in decreased response to antineoplastic agent] inhibits the reaction [the compound results in increased positive regulation of cell death], in Mammary Glands, Human, Cell Line, Tumor (PMID 27664577)
- pinostilbene promotes the reaction [the compound affects positive regulation of cell death], in MCF-7 Cells (PMID 24064738)
- PRDX2 protein inhibits the reaction [the compound results in increased positive regulation of cell death], in Bone and Bones, Cell Line, Tumor (PMID 23911960)
- Protein Kinase Inhibitors promotes the reaction [the compound results in increased positive regulation of cell death], in Mammary Glands, Human, Cell Line, Tumor (PMID 25330770)
- Quercetin promotes the reaction [the compound results in increased positive regulation of cell death], in K562 Cells (PMID 21867607)
- Quercetin promotes the reaction [the compound results in increased positive regulation of cell death], in HL-60 Cells (PMID 25687049)

Compound: Doxorubicin (MeSH D004317)
